SynGO synapse annotation of Snap91
GO-CAM causal activity model. Organism: Rattus norvegicus.
Rationale: In figures 3 and 5 the authors use immunogold electron microscopy to localize AP180 in rat synapses. Figure 3 is synapses from CA1 neurone and figure 5 is synapses from cerebellar granule cells on Purkinje neurons. The immunogold labelling localizes to the presynapse near the active zone and their is a pool of AP180 on CCVs. 6/12/2017 Pim - The localization to the presynaptic endocytic zone is inferred from the following information: 1. AP180 has a well established role in clathrin coat assembly during endocytosis in non-neuronal system. 2. Next to the active zone is a (stucturally poorly defined) hotspot of SV endocytosis names the 'presynaptic endocytic zone'. Fig.3B+C hows localization of AP180 to a corresponding region bordering the AZ. 3. Localization among clathrin-coated SV is observed (Fig.3A,D,E) These data suggest that (at least in part of its function lifecycle) AP180 is localized to the presynaptic endocytic zone membrane.. Experimental description: From results, "Two rats were processed for postembedding immunogold labelling..."
Gene products: Snap91

Annotated activities:
1. activity of Snap91 [electron microscopy, immunodetection assay: PMID 15558718]
   occurs in: extrinsic component of presynaptic endocytic zone membrane (part of Schaffer collateral - CA1 synapse) [PMID 15558718]
2. activity of Snap91 [electron microscopy, immunodetection assay: PMID 15558718]
   occurs in: extrinsic component of presynaptic endocytic zone membrane (part of parallel fiber to Purkinje cell synapse) [PMID 15558718]